Organism: Mus musculus
Source: PhosphoSitePlus regulatory sites

Modified sites with a known effect (2):
- T151 phosphorylation: VQNINLVtQKKARFV | domain 7tm_1 | function: receptor desensitization, induced | PMID 23485744
- T323 phosphorylation: NFRRRLStFRKHSLS | function: receptor desensitization, induced | PMID 23485744

Protein: Cysltr1 (cysteinyl leukotriene receptor 1)
Protein type: GPCR, family 1; Membrane protein, integral; Membrane protein, multi-pass; Receptor, GPCR
UniProt: Q99JA4
